# Areg
Organism: Mus musculus
Protein name: Amphiregulin

Ligands in cell-cell communication lists:
Egfr (Epidermal growth factor receptor): listed by Baccin 2020, OmniPath ligrecextra; most lists have ligand and receptor the other way round; membrane ligand; curators' verdict: not expressed; PMID 16713569, 10085134
Erbb3 (Receptor tyrosine-protein kinase erbB-3): listed by Baccin 2020, OmniPath ligrecextra; most lists have ligand and receptor the other way round; membrane ligand; curators' verdict: not expressed